# spheroidene monooxygenase
EC 1.14.15.9
Class: Oxidoreductases > Acting on paired donors, with incorporation or reduction of molecular oxygen > With reduced iron-sulfur protein as one donor, and incorporation of one atom of oxygen into the other donor
Systematic name: spheroidene,reduced-ferredoxin:oxygen oxidoreductase (spheroiden-2-one-forming)
Also called: CrtA; acyclic carotenoid 2-ketolase; spirilloxanthin monooxygenase; 2-oxo-spirilloxanthin monooxygenase

Reaction
  (1) spheroidene + 4 reduced ferredoxin [iron-sulfur] cluster + 2 O2 + 4 H+ = spheroiden-2-one + 4 oxidized ferredoxin [iron-sulfur] cluster + 3 H2O (overall reaction)
  (1a) spheroidene + 2 reduced ferredoxin [iron-sulfur] cluster + O2 + 2 H+ = 2-hydroxyspheroidene + 2 oxidized ferredoxin [iron-sulfur] cluster + H2O
  (1b) 2-hydroxyspheroidene + 2 reduced ferredoxin [iron-sulfur] cluster + O2 + 2 H+ = 2,2-dihydroxyspheroidene + 2 oxidized ferredoxin [iron-sulfur] cluster + H2O
  (1c) 2,2-dihydroxyspheroidene = spheroiden-2-one + H2O (spontaneous)
  (2) spirilloxanthin + 4 reduced ferredoxin [iron-sulfur] cluster + 2 O2 + 4 H+ = 2-oxospirilloxanthin + 4 oxidized ferredoxin [iron-sulfur] cluster + 3 H2O (overall reaction)
  (2a) spirilloxanthin + 2 reduced ferredoxin [iron-sulfur] cluster + O2 + 2 H+ = 2-hydroxyspirilloxanthin + 2 oxidized ferredoxin [iron-sulfur] cluster + H2O
  (2b) 2-hydroxyspirilloxanthin + 2 reduced ferredoxin [iron-sulfur] cluster + O2 + 2 H+ = 2,2-dihydroxyspirilloxanthin + 2 oxidized ferredoxin [iron-sulfur] cluster + H2O
  (2c) 2,2-dihydroxyspirilloxanthin = 2-oxospirilloxanthin + H2O (spontaneous)
  (3) 2-oxospirilloxanthin + 4 reduced ferredoxin [iron-sulfur] cluster + 2 O2 + 4 H+ = 2,2'-dioxospirilloxanthin + 4 oxidized ferredoxin [iron-sulfur] cluster + 3 H2O (overall reaction)
  (3a) 2-oxospirilloxanthin + 2 reduced ferredoxin [iron-sulfur] cluster + O2 + 2 H+ = 2'-hydroxy-2-oxospirilloxanthin + 2 oxidized ferredoxin [iron-sulfur] cluster + H2O
  (3b) 2'-hydroxy-2-oxospirilloxanthin + reduced ferredoxin [iron-sulfur] cluster + O2 + 2 H+ = 2',2'-dihydroxy-2-oxospirilloxanthin + oxidized ferredoxin [iron-sulfur] cluster + H2O
  (3c) 2',2'-dihydroxy-2-oxospirilloxanthin = 2,2'-dioxospirilloxanthin + H2O (spontaneous)

Reactions in KEGG
  Hydroxyspheroidene + 2 Oxygen + 4 Reduced ferredoxin + 4 H+ <=> Hydroxyspheroidenone + 3 H2O + 4 Oxidized ferredoxin (R07538)
  Spheroidene + 2 Oxygen + 4 Reduced ferredoxin + 4 H+ <=> Spheroidenone + 3 H2O + 4 Oxidized ferredoxin (R07537)
  Spirilloxanthin + 2 Oxygen + 4 Reduced ferredoxin + 4 H+ <=> 2-Ketospirilloxanthin + 3 H2O + 4 Oxidized ferredoxin (R07525)
  2-Ketospirilloxanthin + 2 Oxygen + 4 Reduced ferredoxin + 4 H+ <=> 2,2'-Diketospirilloxanthin + 3 H2O + 4 Oxidized ferredoxin (R07526)

Substrates
  spheroidene; reduced ferredoxin [iron-sulfur] cluster; O2; H+; 2-hydroxyspheroidene; 2,2-dihydroxyspheroidene; spirilloxanthin; 2-hydroxyspirilloxanthin; 2,2-dihydroxyspirilloxanthin; 2-oxospirilloxanthin; 2'-hydroxy-2-oxospirilloxanthin; 2',2'-dihydroxy-2-oxospirilloxanthin

Products
  spheroiden-2-one; oxidized ferredoxin [iron-sulfur] cluster; H2O; 2-hydroxyspheroidene; 2,2-dihydroxyspheroidene; 2-oxospirilloxanthin; 2-hydroxyspirilloxanthin; 2,2-dihydroxyspirilloxanthin; 2,2'-dioxospirilloxanthin; 2'-hydroxy-2-oxospirilloxanthin; 2',2'-dihydroxy-2-oxospirilloxanthin

Pathways
  Carotenoid biosynthesis (map00906)
  Metabolic pathways (map01100)
  Biosynthesis of secondary metabolites (map01110)

Comment
  The enzyme is involved in spheroidenone biosynthesis and in 2,2'-dioxospirilloxanthin biosynthesis. The enzyme from Rhodobacter sphaeroides contains heme at its active site [1].

Orthologs
  spheroidene monooxygenase (crtA, K09847)

History
  EC 1.14.15.9 created 2012, modified 2016

References
  Lee PC et al. Novel activity of Rhodobacter sphaeroides spheroidene monooxygenase CrtA expressed in Escherichia coli. Appl Environ Microbiol 76:7328-31 (2010) PMID:20851979
  Gerjets T et al. Catalytic properties of the expressed acyclic carotenoid 2-ketolases from Rhodobacter capsulatus and Rubrivivax gelatinosus. Biochim Biophys Acta 1791:125-31 (2009) PMID:19136077
